Pathway: tRNA-queuosine biosynthesis
Organism: Geobacillus sp. (strain WCH70)

Class: tRNA modification

Member: S-adenosylmethionine:tRNA ribosyltransferase-isomerase, gene queA (GWCH70_2519), UniProt C5D5E6, EC 2.4.99.17
  7-aminomethyl-7-carbaguanosine(34) in tRNA + S-adenosyl-L-methionine = epoxyqueuosine(34) in tRNA + adenine + L-methionine + 2 H(+) [RHEA:32155]
  Location: Cytoplasm
  Function: Transfers and isomerizes the ribose moiety from AdoMet to the 7-aminomethyl group of 7-deazaguanine (preQ1-tRNA) to give epoxyqueuosine (oQ-tRNA).
  Evidence for the pathway: by sequence model
